Regulon: PSPTO0485 regulon
Organism: Pseudomonas syringae pv. tomato str. DC3000
Source: RegPrecise 3
Regulator type: Transcription factor
Regulation mode: repressor
Size: 6 genes in 1 operons
Method: comparative genomics reconstruction; positions are relative to the first gene's start codon
Biological process: Sugar utilization
Regulator family: LacI
Regulator locus tag: PSPTO0485
Regulog: PSPTO0485 - Pseudomonadaceae

Regulated operons:
Operon PSPTO0485-RSc1791-RSc1792-RSc1793-RSc1794-RSc1795
  Site: CAATGAGATCGATCTCAAAG at -29 (score 4.8)
  PSPTO0485: Predicted sugar utilization transcriptional regulator, LacI family
  RSc1791 (PSPTO0486): Predicted sugar ABC transporter, substrate-binding protein
  RSc1792 (PSPTO0487): Predicted sugar ABC transporter, permease protein 1
  RSc1793 (PSPTO0488): ABC transporter, permease protein
  RSc1794 (PSPTO0489): ABC transporter, ATP-binding protein
  RSc1795 (PSPTO0490): 3',5'-cyclic-nucleotide phosphodiesterase (EC 3.1.4.17)
